Type: metabolite

Targets:
- P2Y11 receptor [P2RY11] (agonist, full agonist, selective; human; PMID 16926152)
- TRPM2 [TRPM2] (activator, agonist; human; PMID 16601673, 11509734, 11804595, 12564954)

Ligand: NAD